CDP-diacylglycerol degradation in Escherichia coli (strain 55989 / EAEC)

Class: Phospholipid metabolism

Sub-pathway: phosphatidate from CDP-diacylglycerol
Step 1 of 1: CDP-diacylglycerol pyrophosphatase, gene cdh (EC55989_4396), UniProt B7LA15, EC 3.6.1.26
  a CDP-1,2-diacyl-sn-glycerol + H2O = a 1,2-diacyl-sn-glycero-3-phosphate + CMP + 2 H(+) [RHEA:15221]
  Location: Cell inner membrane; Single-pass membrane protein
  Evidence for the pathway: by sequence model
